Reaction: (9Z)-octadecenoyl-CoA (MNXM1364155) + O2 (MNXM735438) + NADPH (MNXM738702) = NADP(+) (MNXM5) + Octadecynoyl-CoA (MNXM90369) + 2 H2O (WATER)
Not balanced or not checked.
Compounds:
- (9Z)-octadecenoyl-CoA (MNXM1364155; chebi:57387), C39H64N7O17P3S, charge -4, SMILES CCCCCCCC/C=C\CCCCCCCC(=O)SCCNC(=O)CCNC(=O)[C@H](O)C(C)(C)COP(=O)([O-])OP(=O)([O-])OC[C@H]1O[C@@H](N2C=NC3=C2N=CN=C3N)[C@H](O)[C@@H]1OP(=O)([O-])[O-]
- O2 (MNXM735438; chebi:15379), O2, charge 0, SMILES O=O
- NADPH (MNXM738702; chebi:57783), C21H26N7O17P3, charge -4, SMILES NC(=O)C1=CN([C@@H]2O[C@H](COP(=O)([O-])OP(=O)([O-])OC[C@H]3O[C@@H](N4C=NC5=C4N=CN=C5N)[C@H](OP(=O)([O-])[O-])[C@@H]3O)[C@@H](O)[C@H]2O)C=CC1
- NADP(+) (MNXM5; chebi:58349), C21H25N7O17P3, charge -3, SMILES NC(=O)C1=CC=C[N+]([C@@H]2O[C@H](COP(=O)([O-])OP(=O)([O-])OC[C@H]3O[C@@H](N4C=NC5=C4N=CN=C5N)[C@H](OP(=O)([O-])[O-])[C@@H]3O)[C@@H](O)[C@H]2O)=C1
- Octadecynoyl-CoA (MNXM90369; seedM:cpd15272)
- H2O (WATER; mnx:WATER), H2O, charge 0, SMILES [H]O[H]

The same reaction in each source database:
- ModelSEED: NADPH + O2 + H+ + Octadecenoyl-CoA = 2 H2O + NADP + Octadecynoyl-CoA

Names: Oleoyl-CoA desaturase (n-C18:1CoA -> n-C18:2CoA); DESAT18_2

Source identifiers: ModelSEED rxn09457
MetaNetX MNXR136039
